Drug group: Sevelamer
KEGG drug group DG01161

Members
* D08512  Sevelamer (INN)
* D01983  Sevelamer hydrochloride (JAN/USAN)  <JP/US>
* D06642  Sevelamer carbonate (USAN)  <US>

Comment
* ATC code: V03AE02
